EC 3.5.3.1: arginase (BRENDA) (part 2 of 8)
Reaction: L-arginine + H2O = L-ornithine + Urea
kcat in Homo sapiens: 203 s-1 for L-arginine (truncated mutant enzyme, pH 9.5) [Cama 2003]; 231 s-1 for L-arginine (wild-type enzyme, pH 9.5) [Cama 2003]; 131 s-1 for L-arginine (37°C, pH 9.0, mutant H120N) [Lopez 2005]; 238 s-1 for L-arginine (37°C, pH 9.0, mutant H145N) [Lopez 2005]; 249 s-1 for L-arginine (37°C, pH 9.0, wild-type) [Lopez 2005]; 33 s-1 for L-arginine (mutant enzyme N130D, at 37°C) [Alarcon 2006]; 190 s-1 for L-arginine (wild type enzyme, at 37°C) [Alarcon 2006]; 180 s-1 for L-arginine (monomeric E256Q variant, pH 9.5) [Garcia 2009]; 190 s-1 for L-arginine (wild-type, pH 9.5) [Garcia 2009]; 68 s-1 for L-arginine (D183A mutant) [Shishova 2009]; 167 s-1 for L-arginine (D183N mutant) [Shishova 2009]; 190 s-1 for L-arginine (wild type) [Shishova 2009]; 140 s-1 for L-arginine (mutant S230D, activated by Co2+, pH 7.4, 37°C) [Stone 2010]; 180 s-1 for L-arginine (mutant D181S/S230G, activated by Co2+, pH 7.4, 37°C) [Stone 2010]; 200 s-1 for L-arginine (mutant S230G, activated by Co2+, pH 7.4, 37°C) [Stone 2010]; 220 s-1 for L-arginine (mutant D181E/S230A, activated by Co2+, pH 7.4, 37°C) [Stone 2010]; 247 s-1 for L-arginine (mutant D181N/S230G, activated by Co2+, pH 7.4, 37°C) [Stone 2010]; 266 s-1 for L-arginine (mutant S230G, activated by Mn2+, pH 7.4, 37°C) [Stone 2010]; 285 s-1 for L-arginine (mutant S230C, activated by Mn2+, pH 7.4, 37°C) [Stone 2010]; 315 s-1 for L-arginine (mutant S230T, activated by Co2+, pH 7.4, 37°C) [Stone 2010]; 327 s-1 for L-arginine (mutant S230C, activated by Co2+, pH 7.4, 37°C) [Stone 2010]; 344 s-1 for L-arginine (mutant D181E, activated by Co2+, pH 7.4, 37°C) [Stone 2010]; 360 s-1 for L-arginine (mutant D181N, activated by Mn2+, pH 7.4, 37°C) [Stone 2010]; 387 s-1 for L-arginine (mutant D181N, activated by Co2+, pH 7.4, 37°C) [Stone 2010]; 388 s-1 for L-arginine (mutant D181S, activated by Co2+, pH 7.4, 37°C) [Stone 2010]; 517 s-1 for L-arginine (mutant D181N/S230G, activated by Mn2+, pH 7.4, 37°C) [Stone 2010]; 1132 s-1 for L-arginine (pH 9.4, 37°C) [Zakalskiy 2012]
kcat/KM in Homo sapiens: 120 mM-1 s-1 for L-arginine (mutant D181N, activated by Mn2+, pH 7.4, 37°C) [Stone 2010]; 136 mM-1 s-1 for L-arginine (mutant S230C, activated by Mn2+, pH 7.4, 37°C) [Stone 2010]; 185 mM-1 s-1 for L-arginine (mutant D181N/S230G, activated by Mn2+, pH 7.4, 37°C) [Stone 2010]; 330 mM-1 s-1 for L-arginine (mutant S230G, activated by Mn2+, pH 7.4, 37°C) [Stone 2010]; 930 mM-1 s-1 for L-arginine (mutant S230D, activated by Co2+, pH 7.4, 37°C) [Stone 2010]; 950 mM-1 s-1 for L-arginine (mutant D181S/S230G, activated by Co2+, pH 7.4, 37°C) [Stone 2010]; 1180 mM-1 s-1 for L-arginine (mutant D181N/S230G, activated by Co2+, pH 7.4, 37°C) [Stone 2010]; 1270 mM-1 s-1 for L-arginine (mutant D181E, activated by Co2+, pH 7.4, 37°C) [Stone 2010]; 1290 mM-1 s-1 for L-arginine (mutant D181N, activated by Co2+, pH 7.4, 37°C) [Stone 2010]; 1390 mM-1 s-1 for L-arginine (mutant D181S, activated by Co2+, pH 7.4, 37°C) [Stone 2010]; 1470 mM-1 s-1 for L-arginine (mutant D181E/S230A, activated by Co2+, pH 7.4, 37°C) [Stone 2010]; 1970 mM-1 s-1 for L-arginine (mutant S230T, activated by Co2+, pH 7.4, 37°C) [Stone 2010]; 2180 mM-1 s-1 for L-arginine (mutant S230C, activated by Co2+, pH 7.4, 37°C) [Stone 2010]; 2600 mM-1 s-1 for L-arginine (mutant S230G, activated by Co2+, pH 7.4, 37°C) [Stone 2010]
Specific activity in Homo sapiens: lung ARG1 expression and activity is increased in human asthma. Expression of ARG1 is increased 4.4fold in lung tissue homogenates from asthma patients compared with controls [North 2009]; no significant differences in ARG2 protein expression is detected between asthma patients and controls by Western blotting or immunoprecipitation [North 2009]; 400 µmol/min/mg (at 30°C, pH 8.5) [Tsui 2009]; 400 µmol/min/mg (about, 30°C, pH 8.5) [Lam 2009]; increased arginase activity in various malignancies. In cases of carcinoma of the gallbladder the enzyme activity is significantly higher in comparison with cholecystitis [Shukla 2009]; 41.8-888.5 µmol/min/mg (range of activity in cirrhotic liver, 37°C, pH not specified in the publication) [Chrzanowska 2009]; 860.4-2300 µmol/min/mg (range of activity in healthy liver, 37°C, pH not specified in the publication) [Chrzanowska 2009]; 1600 µmol/min/mg (pH 9.5, 37°C) [Zakalskiy 2012]
Function in Homo sapiens: physiological function (ARG1 and ARG2 are enzymatically active in hormone-sensitive and hormone-refractory prostate cancer cell lines and their decreased expression by siRNA results in reduced overall arginase activity and L-arginine metabolism. The decreased ARG1 and ARG2 expression also translates with diminished LNCaP cells cell growth and increased peripheral blood mononuclear cell activation following exposure to LNCaP cells conditioned media. Interleukin-8 is also upregulated following androgen stimulation and it directly increases the expression of ARG1 and ARG2 in the absence of androgens) [Gannon 2010]; malfunction (arginase inhibition increases hepatic nitric oxide in HepG2 cells, and reverses the elevated mRNA expression of hepatic genes in lipid metabolism. The expression of phosphorylated 5' adenosine monophosphate-activated protein kinase alpha is increased by arginase inhibition in HepG2 cells) [Moon 2014]
Expression in Homo sapiens: down-regulated (arginase AI activity and its mRNA level are significantly decreased in cirrhotic liver) [Chrzanowska 2009]; up-regulated (arginase AII activity and its mRNA level are significantly raised in cirrhotic liver) [Chrzanowska 2009]; both ARG1 and ARG2 are expressed by hormone-sensitive and hormone-refractory prostate cancer cell lines, with the LNCaP cells having the highest arginase activity. In prostate tissue samples, ARG2 is more expressed in normal and non-malignant prostatic tissues compared to tumor tissues. Following androgen stimulation of LNCaP cells with 10 nM R1881, both ARG1 and ARG2 are overexpressed. The regulation of arginase expression following androgen stimulation is dependent on the androgen receptor. Interleukin-8 is also upregulated following androgen stimulation and it directly increases the expression of ARG1 and ARG2 in the absence of androgens [Gannon 2010]
Localisation in Homo sapiens: mitochondrion [Colleluori 2001a, Colleluori 2001b, Dowling 2008, Golebiowski 2013]; extrahepatic [Colleluori 2001a]; cytosol (enzyme is barely detectable) [Topal 2006]; mitochondrion (constitutive expression of enzyme) [Topal 2006]; cytosol [Dowling 2008]
Source tissue in Homo sapiens: granulocyte [Reyero 1975, Oberlies 2009]; lymphocyte [Reyero 1975]; erythrocyte [Beruter 1978, Schnorr 2008]; liver [Beruter 1978, Colombo 1984, Grody 1987, Orellana 2002, Carvajal 2004, Chrzanowska 2008, Tsui 2009, Dowling 2008, Chrzanowska 2009, Zakalskiy 2012]; corpus cavernosum clitoridis [Cama 2003]; corpus cavernosum penis (smooth muscle) [Cama 2003]; extrahepatic [Cama 2003]; smooth muscle (of penile corpus cavernosum) [Cama 2003]; vagina [Cama 2003]; macrophage (alveolar macrophage) [Erdely 2006]; RAW-264.7 cell [Erdely 2006]; endothelium (endothelial cells isolated from umbilical veins) [Ming 2004]; HUVEC cell [Topal 2006, Schnorr 2008, Yang 2006]; placenta (placental villi, isoform arginase-I is observed only in cytophoblasts, arginase-II in both cytophoblasts and synciotrophoblasts. Both isoforms are expressed in the first trimester and at term, enzyme activity is greater in the first trimester than at term) [Ishikawa 2006]; endothelial cell [Schnorr 2008]; erythrocyte (sickle erythrocyte) [Iyamu 2007]; blood plasma [Kashyap 2008]; lung [North 2009]; hepatoma cell [Chrzanowska 2008]; hepatoma cell (arginase activity in hepatoma cell is nearly 5fold and 15fold lower than in cirrhotic and normal livers, respectively. The amount of arginase I, as well as the expression of arginase I-mRNA are lower in HCC, in comparison with normal liver, and those of arginase II are significantly higher) [Chrzanowska 2008]; kidney [Chrzanowska 2008]; HEP-3B cell (HBsAg-positive HCC, HB-8064, liver cancer cell line) [Tsui 2009]; Hep-G2 cell (HBV-negative hepatoblastoma, HB-8065, liver cancer cell line) [Tsui 2009]; hepatoma cell (HCC) [Tsui 2009]; nonhepatic tissue [Dowling 2008]; vascular smooth muscle cell [Dowling 2008]; gall bladder (carcinoma tissue, increased arginase activity in various malignancies. In the event of carcinoma of the gallbladder the enzyme activity is significantly higher in comparison with cholecystitis) [Shukla 2009]; serum [Shukla 2009]; polymorphonuclear cell [Oberlies 2009]; LNCaP cell [Gannon 2010]; prostate cancer cell [Gannon 2010]; Hep-G2 cell [Moon 2014]
Variants in Homo sapiens: H101N (60% of wild-type activity, unaltered Km for arginine and Ki for lysine compared to the wild-type enzyme) [Orellana 2002]; H126N (82% of wild-type activity, unaltered Km for arginine and Ki for lysine compared to the wild-type enzyme) [Orellana 2002]; H141F (activation by Mn2+) [Orellana 2002]; H141C (site-directed mutagenesis, crystal structure determination with bound substrate and reaction intermediate) [Cox 2001]; construction of the truncated mutant DELTAM1-V23/DELTAH331-I354 showing reduced acivity compared to the wild-type enzyme [Cama 2003]; H120N (53% of wild-type activity, no alteration in KM-value) [Lopez 2005]; H145N (95% of wild-type activity, no alteration in KM-value) [Lopez 2005]; N149D (almost complete loss of activity with L-arginine, gain of activity with agmatine) [Lopez 2005]; H141F (mutant enzyme is completely resistant to inactivation by Woodwards reagent K) [Carvajal 2004]; N130D (17% activity compared to the wild type enzyme, the mutant is also active on agmatine, the N130D mutant enzyme is inactive after dialysis against EDTA and assay in the absence of Mn2+) [Alarcon 2006]; N130Q (after dialysis against EDTA and assay in the absence of Mn2+, the wild type-like N130Q mutant enzyme exhibits 50% activity) [Alarcon 2006]; E256Q (In contrast with R308A, the monomeric E256Q variant of the human enzyme is totally inactivated by dialysis in the presence of EDTA, leading to the suggestion that the quaternary structure could play a role in the affinity of metal binding to arginase) [Garcia 2009]; R308A (site-directed mutagenesis, single mutant R308A changed to a trimeric and kinetically cooperative form, with or without truncation) [Garcia 2009]; D183A (site-directed mutagenesis. D183A substitution completely abolishes the hydrogen bond with the alpha-amino group of the inhibitor, resulting in 1400fold diminished affinity as well as a diminished occupancy of 0.5 for inhibitor binding in the crystal structure) [Shishova 2009]; D183N (site-directed mutagenesis. D183N substitution results solely from the altered electrostatics of the interaction with the alpha-amino group of the inhibitor) [Shishova 2009]; D181E (with Co2+, rate similar to wild-type) [Stone 2010]; D181E/S230A (with Co2+, rate similar to wild-type) [Stone 2010]; D181N (with Co2+, rate similar to wild-type) [Stone 2010]; D181N/S230G (with Co2+, rate similar to wild-type) [Stone 2010]; D181S (with Co2+, rate similar to wild-type) [Stone 2010]; D181S/S230G (with Co2+, rate similar to wild-type) [Stone 2010]
Variants in Homo sapiens: pairwise saturation mutagenesis of the first- and second-shell metal ligands in human arginase I. Certain second-shell mutations can modulate the binding of both the nucleophilic water/hydroxide molecule and substrate or product ligands, resulting in activity greater than that of the wild-type enzyme. The strict conservation of the second-shell metal binding residues in eukaryotic arginases does not reflect kinetic optimization of the enzyme during the course of evolution [Stone 2010]; S230C (with Co2+, about 2fold increase in rate, compared to wild-type) [Stone 2010]; S230D (with Co2+, rate similar to wild-type) [Stone 2010]; S230G (with Co2+, 2fold increase in rate, compared to wild-type) [Stone 2010]; S230T (with Co2+, about 1.5fold increase in rate, compared to wild-type) [Stone 2010]
Subunits in Homo sapiens: tetramer (4 * 37000, gel filtration with previous SDS treatment) [Reyero 1975]; oligomer (x * 35000, SDS-PAGE) [Beruter 1978]; monomer (1 * 35000, recombinant protein, SDS-PAGE) [Ikemoto 1990]; trimer (primarily, higher order oligomers are also observed) [Colleluori 2001a]; monomer-monomer-interactions are stabilized by a arginine-rich network of intersubunit salt bridges, sulfate counterions, and hydrogen bonds more extensive than that observed in isozyme I [Cama 2003]; dimer (x-ray crystallography) [Di Costanzo 2007]; monomer (replacement of Arg-308 with alanine, with or without truncation, yielded monomeric species) [Garcia 2009]; functional significance of a C-terminal S-shaped motif (residues 304-322) is explored by examining the kinetic properties of the R308A mutant and truncated species terminating in either Arg-308 or Ala-308 [Garcia 2009]; x * 35511, SDS-PAGE [Tsui 2009]; trimer [Dowling 2008]; x * 35000, SDS-PAGE [Zakalskiy 2012]
Molecular weight in Homo sapiens: 37000 Da (4 * 37000, gel filtration with previous SDS treatment) [Reyero 1975]; 120000 Da [Reyero 1975]; 35000 Da (x * 35000, SDS-PAGE) [Beruter 1978, Zakalskiy 2012]; 107000 Da (gel filtration) [Beruter 1978]; 35000 Da (gel filtration, recombinant protein) [Ikemoto 1990]; 34740 Da (theoretical value for unlabeled arginase I) [Di Costanzo 2007]; 37030 Da (perdeuterated protein, estimated from amino acid sequence) [Di Costanzo 2007]; 120000 Da (SDS-PAGE) [Alarcon 2006]; 32000 Da (gel filtration, replacement of Arg-308 with alanine, with or without truncation, yielded monomeric species) [Garcia 2009]; 35510 Da (MALDI-TOF-MS) [Tsui 2009]; 35511 Da (x * 35511, SDS-PAGE) [Tsui 2009]; 35560 Da (calculated) [Tsui 2009]; 40000 Da (SDS-PAGE) [Tommasi 2018]
pH optimum in Homo sapiens: 8.5 [Reyero 1975]; 9.5 (all mutants are kinetically indistinguishable from the wild-type enzyme at the optimum pH of 9.5. At the more physiological, pH 7.5, hyperbolic kinetics is observed for all the mutants, in contrast with the cooperative behavior exhibited by the wild-type species) [Garcia 2009]; 9-9.5 [Zakalskiy 2012]
Temperature optimum in Homo sapiens: 22 °C (assay at room temperature) [Colleluori 2001b]; enzyme activity assay at room temperature [Shishova 2009]; 37-42 °C [Zakalskiy 2012]
Stability in Homo sapiens: perdeuterated human arginase I exhibits catalytic activity essentially identical to that of the unlabeled enzyme [Di Costanzo 2007]
Storage in Homo sapiens: -20°C, for at least 3 months [Colombo 1984]
Crystal structure in Homo sapiens: 12-16 mg/ml purified recombinant wild-type enzyme and mutant H141C complexed with substrate L-arginine, reaction intermediate Nomega-hydroxy-L-arginine and analogue Nomega-hydroxy-nor-L-arginine, hanging drop vapour diffusion method, equal columns of protein and precipitant solution containing 50 mM bicine, pH 8.5 at 22°C, 12-18% PEG 8000, 5 mM MnCl2, equilibration at 4°C over 1 ml precipitant solution as reservoir, pyramidal crystals after 4 weeks, complex preparation by soaking of crystals in 18% PEG 8000, 50 bicine, pH 8.5, 5 mM MnCl2, and 5 mM of Nomega-hydroxy-L-arginine and L-arginine for 6 days, complex formation with analogue Nomega-hydroxy-nor-L-arginine affords equilibration to pH 7.5, X-ray diffraction structure determination and analysis at 2.0-2.9 A resolution [Cox 2001]; 7 mg/ml purified fully active, untruncated enzyme complexed with 5 mM inhibitor S-(2-boronoethyl)-L-cysteine in 50 mM bicine, pH 8.5, 0.003 ml mixed with 0.1 ml MnCl2 and 0.003 ml precipitant solution containing 0.1 M Tris-HCl, pH 8.3-8.5, 3 M ammonium sulfate, equilibration over 1 ml reservoir solution containing 0.1 M Tris-HCl, pH 8.3-8.5, 3 M ammonium sulfate, and 20% v/v glycerol, hanging drop vapour diffusion method at 4°C, X-ray diffraction structure determination and analysis at 2.7 A resolution [Cama 2003]; in complex with inhibitors 2(S)-amino-6-boronohexanoic acid or S-(2-boronoethyl)-L-cysteine [Di Costanzo 2005]; sitting drop vapour diffusion method with 0.1 M Bis-Tris-HCl (pH 5.5), 10-20% (w/v) PEG-3350 [Di Costanzo 2007]; D183A and D183N mutants of human arginase I complexed with 2(S)-amino-6-boronohexanoic acid are crystallized by the sitting drop vapor diffusion method at 21°C [Shishova 2009]; in complex with inhibitors N-hydroxy-L-arginine and nor-N-hydroxy-L-arginine, to 2.04 and 1.55 A resolution, respectively, and in complex with L-lysine, to 1.9 A resolution. Enzyme forms hydrogen bond interactions with inhibitor alpha-carboxylate and alpha-amino groups [Di Costanzo 2010]; in complex with inhibitors, vapor diffusion method, using 100 mM malonic acid, imidazol, boric system pH 5, and 25% or 30% (w/v) polyethylene glycol 1500 for aginase I or II, respectively [Golebiowski 2013]
Cloning in Homo sapiens: expressed in Escherichia coli [Ikemoto 1990]; expression in Escherichia coli [Colleluori 2001a]; expression of wild-type and mutant enzymes in Escherichia coli [Cox 2001]; expression of wild-type and truncated mutant enzymes in Escherichia coli BL21(DE3) [Cama 2003]; expressed in Escherichia coli BL21 (DE3) cells [Di Costanzo 2007]; expressed in Escherichia coli strain JM109 [Alarcon 2006, Garcia 2009]; mutants are overexpressed and purified from Escherichia coli BL21(DE3) cells using a pBS(KS) vector [Shishova 2009]; expressed in Escherichia coli and expressed in Bacillus subtilis as a N-terminal 6xHistagged protein [Tsui 2009]; expression in Saccharomyces cerevisiae [Zakalskiy 2012]; expression in HEK293T cells [Tommasi 2018]
Purification in Homo sapiens: expressed in Escherichia coli [Ikemoto 1990]; recombinant enzyme to homogeneity [Colleluori 2001a]; recombinant wild-type and mutant enzymes from Escherichia coli [Cox 2001]; recombinant wild-type and truncated mutant enzymes from Escherichia coli BL21(DE3) [Cama 2003]; DEAE-cellulose column chromatography [Alarcon 2006]; nickel affinity column chromatography [Tsui 2009]
Application in Homo sapiens: medicine (enzyme is a target for inhibitors used in therapeutic treatment of smooth muscle disorders, such as erectile dysfunction) [Colleluori 2001a, Colleluori 2001b, Cama 2003]; pharmacology (enzyme is a target for inhibitor design based on arginine analogues with uncharged, tetrahedral functional groups) [Colleluori 2001b]; medicine (agents that elevate cAMP level significantly enhance induction of enzyme by cytokines. Consequences of increased enzyme expression should be evaluated when phosphodiesterase inhibitors are used for treatment of inflammatory disorders in which IL-4 and/or TGF-beta predominate) [Erdely 2006]; medicine (patients with cystic fibrosis, before and after 14 days of antibiotic treatment for pulmonary exacerbation. Systemic enzyme levles are significantly increased in cystic fibrosis with exacerbation. Enzyme levels normalize with antibiotic treatment. Plasma L-arginine is reduced before, but not after treatment, L-ornithine, L-proline, and L-glutamic acid are normal before and increased after treatment) [Grasemann 2005]; medicine (targeting vascular arginase as a therapeutic possibility for atherosclerosis. Thrombin enhances enzyme activity via small G-protein RhoA/ROCK in endothelial cells) [Ming 2004]; medicine (plasma arginase activity is significantly elevated in patients with sickle cell disease, with highest activity found in patients with secondary pulmonary hypertension. Arginase activity correlates with the arginine-ornithine ratio, and lower ratios are associated with greater severity of pulmonary hypertension and with mortality. Increased plasma enzyme activity is correlated with increased intravascular hemolytic rate and, to a lesser extent, with markers of inflammation and soluble adhesion molecule levels) [Morris 2005]; medicine (enzyme serves as a therapeutic target for the treatment of asthma, erectile dysfunction, and atherosclerosis) [Shishova 2009]; drug development (the application of rhArg-PEG alone or in combination with existing chemotherapeutic drugs may represent a specific and effective therapeutic strategy against human hepatocellular carcinoma) [Lam 2009]; medicine (a significant decrease in arginase activity, dependent of the liver clinical stage, is observed in cirrhotic tissue. Arginase AI activity and its mRNA level are significantly decreased in cirrhotic liver, whereas the activity and expression of arginase AII are concurrently raised, as compared to normal liver) [Chrzanowska 2009]
Application in Homo sapiens: medicine (both ARG1 and ARG2 are expressed by hormone-sensitive and hormone-refractory prostate cancer cell lines, with the LNCaP cells having the highest arginase activity. In prostate tissue samples, ARG2 is more expressed in normal and non-malignant prostatic tissues compared to tumor tissues. Following androgen stimulation of LNCaP cells with 10 nM R1881, both ARG1 and ARG2 are overexpressed. The regulation of arginase expression following androgen stimulation is dependent on the androgen receptor. This observation is correlated in vivo in patients by immunohistochemistry. Patients treated by androgen-deprivation therapy prior to surgery have lower ARG2 expression in both nonmalignant and malignant tissues. ARG1 and ARG2 are enzymatically active and their decreased expression by siRNA results in reduced overall arginase activity and L-arginine metabolism. The decreased ARG1 and ARG2 expression also translates with diminished LNCaP cells cell growth and increased peripheral blood mononuclear cell activation following exposure to LNCaP cells conditioned media. Interleukin-8 is also upregulated following androgen stimulation and it directly increases the expression of ARG1 and ARG2 in the absence of androgens) [Gannon 2010]; analysis (development of a high-throughput semiquantitative assay system using a colorimetric 96-well plate assay to monitor the formation of urea. The assay has a dynamic range of about 5-300 microM for the ureido product) [Stone 2010]; medicine (Co2+ substitution of the Mn2+ metal cofactor confers more than 10fold higher catalytic activity and 5fold greater stability. Based on the hypothesis that the Co-ArgI enzyme would decrease tumor burden by systemic elimination of L-arg in a murine model, Co-hArgI was conjugated to 5-kDa PEG to enhance circulation persistence and applied as monotherapy for hepatocellular carcinoma and pancreatic carcinoma in vitro and in vivo murine xenografts. Weekly treatment of 8 mg/kg Co-hArgI-PEG effectively controls human HepG2 and Panc-1 tumor xenografts. Both cell lines underwent apoptosis in vitro with significant increased expression of activated caspase-3 and showed evidence of autophagy in vitro and in vivo) [Glazer 2011]
Names used in Homo sapiens: type II arginase [Colleluori 2001a]; arginase II [Colleluori 2001b, Cama 2003, Chrzanowska 2008, Dowling 2008, Golebiowski 2013]; arginase I [Di Costanzo 2007, Garcia 2009, Chrzanowska 2008, Shishova 2009, Dowling 2008, Stone 2010, Zakalskiy 2012]; arginase-2 [Schnorr 2008, Tommasi 2018]; L-arginine amidinohydrolase [Iyamu 2007]; arginase I (isozyme) [Kashyap 2008]; arginase II (isozyme) [Kashyap 2008]; arginase type I [Alarcon 2006]; L-arginine amidino hydrolase [Alarcon 2006]; ARG1 [North 2009, Stone 2010, Tommasi 2018]; ARG2 [North 2009, Tommasi 2018]; arginase 1 [North 2009]; human arginase type I [Garcia 2009]; arginase [Chrzanowska 2008, Shishova 2009, Tsui 2009, Lam 2009, Dowling 2008, Shukla 2009]; rhArg1 (recombinant human arginase) [Tsui 2009]; recombinant human arginase I [Lam 2009]; rhArg-PEG [Lam 2009]; serum arginase [Shukla 2009]; tissue arginase [Shukla 2009]; arginase1 [Oberlies 2009]; PMN arginase [Oberlies 2009]; ArgI [Glazer 2011]; Arg II [Golebiowski 2013]; arginase-1 [Tommasi 2018]

References:
[Reyero 1975] Reyero, C.; Dorner, F. Purification of arginases from human-leukemic lymphocytes and granulocytes: study of their physicochemical and kinetic properties (1975), Eur. J. Biochem., 56, 137-147.
[Beruter 1978] Beruter, J.; Colombo, J.; Bachmann, C. Purification and properties of arginase from human liver and erythrocytes (1978), Biochem. J., 175, 449-454.
[Colombo 1984] Colombo, J.; Konarska, L. Arginase (1984), Methods Enzym. Anal. , 3rd Ed. (Bergmeyer, H. U. , ed. ), 4, 285-294.
[Grody 1987] Grody, W.W.; Dizikes, G.J.; Cederbaum, S.D. Human arginase isozymes (1987), Isozymes Curr. Top. Biol. Med. Res., 13, 181-214.
[Ikemoto 1990] Ikemoto, M.; Tabata, M.; Miyake, T.; Kono, T.; Mori, M.; Totani, M.; Murchi, T. Expression of human liver arginase in Escherichia coli. Purification and properties of the product (1990), Biochem. J., 270, 697-703.
[Colleluori 2001a] Colleluori, D.M.; Morris, S.M., Jr.; Ash, D.E. Expression, purification, and characterization of human type II arginase (2001), Arch. Biochem. Biophys., 389, 135-143.
[Orellana 2002] Orellana, M.S.; Lopez, V.; Uribe, E.; Fuentes, M.; Salas, M.; Carvajal, N. Insights into the interaction of human liver arginase with tightly and weakly bound manganese ions by chemical modification and site-directed mutagenesis studies (2002), Arch. Biochem. Biophys., 403, 155-159.
[Cox 2001] Cox, J.D.; Cama, E.; Colleluori, D.M.; Pethe, S.; Boucher, J.L.; Mansuy, D.; Ash, D.E.; Christianson, D.W. Mechanistic and metabolic inferences from the binding of substrate analogues and products to arginase (2001), Biochemistry, 40, 2689-2701.
[Colleluori 2001b] Colleluori, D.M.; Ash, D.E. Classical and slow-binding inhibitors of human type II arginase (2001), Biochemistry, 40, 9356-9362.
[Cama 2003] Cama, E.; Colleluori, D.M.; Emig, F.A.; Shin, H.; Kim, S.W.; Kim, N.N.; Traish, A.M.; Ash, D.E.; Christianson, D.W. Human arginase II: crystal structure and physiological role in male and female sexual arousal (2003), Biochemistry, 42, 8445-8451.
[Erdely 2006] Erdely, A.; Kepka-Lenhart, D.; Clark, M.; Zeidler-Erdely, P.; Poljakovic, M.; Calhoun, W.J.; Morris, S.M. Inhibition of phosphodiesterase 4 amplifies cytokine-dependent induction of arginase in macrophages (2006), Am. J. Physiol. Lung Cell Mol. Physiol., 290, L534-L539.
[Grasemann 2005] Grasemann, H.; Schwiertz, R.; Matthiesen, S.; Racke, K.; Ratjen, F. Increased arginase activity in cystic fibrosis airways (2005), Am. J. Respir. Crit. Care Med., 172, 1523-1528.
[Ming 2004] Ming, X.F.; Barandier, C.; Viswambharan, H.; Kwak, B.R.; Mach, F.; Mazzolai, L.; Hayoz, D.; Ruffieux, J.; Rusconi, S.; Montani, J.P.; Yang, Z. Thrombin stimulates human endothelial arginase enzymatic activity via RhoA/ROCK pathway: implications for atherosclerotic endothelial dysfunction (2004), Circulation, 110, 3708-3714.
[Lopez 2005] Lopez, V.; Alarcon, R.; Orellana, M.S.; Enriquez, P.; Uribe, E.; Martinez, J.; Carvajal, N. Insights into the interaction of human arginase II with substrate and manganese ions by site-directed mutagenesis and kinetic studies. Alteration of substrate specificity by replacement of Asn149 with Asp (2005), FEBS J., 272, 4540-4548.
[Morris 2005] Morris, C.R.; Kato, G.J.; Poijakovic, M.; Wang, X.; Blackwelder, W.C.; Sachdev, V.; Hazen, S.L.; Vichinsky, E.P.; Morris, S.M.; Gladwin, M.T. Dysregulated arginine metabolism, hemolysis-associated pulmonary hypertension, and mortality in sickle cell disease (2005), J. Am. Med. Assoc., 294, 81-90.
[Topal 2006] Topal, J.L.; Brunet, A.; Walch, L.; Boucher, J.L.; David-Dufilho, M. Mitochondrial arginase II modulates nitric-oxide synthesis through nonfreely exchangeable L-arginine pools in human endothelial cells (2006), J. Pharmacol. Exp. Ther., 318, 1368-1374.
[Ishikawa 2006] Ishikawa, T.; Harada, T.; Koi, H.; Kubota, T.; Azuma, H.; Aso, T. Identification of arginase in human placental villi (2006), Placenta, 28, 133-138.
[Di Costanzo 2005] Di Costanzo, L.; Sabio, G.; Mora, A.; Rodriguez, P.C.; Ochoa, A.C.; Centeno, F.; Christianson, D.W. Crystal structure of human arginase I at 1.29-A resolution and exploration of inhibition in the immune response (2005), Proc. Natl. Acad. Sci. USA, 102, 13058-13063.
[Carvajal 2004] Carvajal, N.; Uribe, E.; Lopez, V.; Salas, M. Inactivation of human liver arginase by Woodwards reagent K: evidence for reaction with His141 (2004), Protein J., 23, 179-183.
[Di Costanzo 2007] Di Costanzo, L.; Moulin, M.; Haertlein, M.; Meilleur, F.; Christianson, D.W. Expression, purification, assay, and crystal structure of perdeuterated human arginase I (2007), Arch. Biochem. Biophys., 465, 82-89.
[Schnorr 2008] Schnorr, O.; Brossette, T.; Momma, T.Y.; Kleinbongard, P.; Keen, C.L.; Schroeter, H.; Sies, H. Cocoa flavanols lower vascular arginase activity in human endothelial cells in vitro and in erythrocytes in vivo (2008), Arch. Biochem. Biophys., 476, 211-215.
[Iyamu 2007] Iyamu, E.W.; Ekekezie, C.; Woods, G.M. In vitro evidence of the inhibitory capacity of chloroquine on arginase activity in sickle erythrocytes (2007), Br. J. Haematol., 139, 337-343.
[Kashyap 2008] Kashyap, S.R.; Lara, A.; Zhang, R.; Park, Y.M.; DeFronzo, R.A. Insulin reduces plasma arginase activity in type 2 diabetic patients (2008), Diabetes Care, 31, 134-139.
[Alarcon 2006] Alarcon, R.; Orellana, M.S.; Neira, B.; Uribe, E.; Garcia, J.R.; Carvajal, N. Mutational analysis of substrate recognition by human arginase type I -agmatinase activity of the N130D variant (2006), FEBS J., 273, 5625-5631.
[Yang 2006] Yang, L.; Lewis, C.M.; Chandrasekharan, U.M.; Kinney, C.M.; Dicorleto, P.E.; Kashyap, V.S. Arginase activity is increased by thrombin: a mechanism for endothelial dysfunction in arterial thrombosis (2006), J. Am. Coll. Surg., 203, 817-826.
[North 2009] North, M.L.; Khanna, N.; Marsden, P.A.; Grasemann, H.; Scott, J.A. Functionally Important Role for Arginase 1 in the Airways Hyperresponsiveness of Asthma (2009), Am. J. Physiol. Lung Cell Mol. Physiol., 296, L911-L920.
[Garcia 2009] Garcia, D.; Uribe, E.; Lobos, M.; Orellana, M.S.; Carvajal, N. Studies on the functional significance of a C-terminal S-shaped motif in human arginase type I: essentiality for cooperative effects (2009), Arch. Biochem. Biophys., 481, 16-20.
[Chrzanowska 2008] Chrzanowska, A.; Krawczyk, M.; Baranczyk-Kuzma, A. Changes in arginase isoenzymes pattern in human hepatocellular carcinoma (2008), Biochem. Biophys. Res. Commun., 377, 337-340.
[Shishova 2009] Shishova, E.Y.; Di Costanzo, L.; Emig, F.A.; Ash, D.E.; Christianson, D.W. Probing the specificity determinants of amino acid recognition by arginase (2009), Biochemistry, 48, 121-131.
[Tsui 2009] Tsui, S.M.; Lam, W.M.; Lam, T.L.; Chong, H.C.; So, P.K.; Kwok, S.Y.; Arnold, S.; Cheng, P.N.; Wheatley, D.N.; Lo, W.H.; Leung, Y.C. Pegylated derivatives of recombinant human arginase (rhArg1) for sustained in vivo activity in cancer therapy: preparation, characterization and analysis of their pharmacodynamics in vivo and in vitro and action upon hepatocellular carcinoma cell (HCC) (2009), Cancer Cell Int., 9, 9.
[Lam 2009] Lam, T.L.; Wong, G.K.; Chong, H.C.; Cheng, P.N.; Choi, S.C.; Chow, T.L.; Kwok, S.Y.; Poon, R.T.; Wheatley, D.N.; Lo, W.H.; Leung, Y.C. Recombinant human arginase inhibits proliferation of human hepatocellular carcinoma by inducing cell cycle arrest (2009), Cancer Lett., 277, 91-100.
[Dowling 2008] Dowling, D.P.; Di Costanzo, L.; Gennadios, H.A.; Christianson, D.W. Evolution of the arginase fold and functional diversity (2008), Cell. Mol. Life Sci., 65, 2039-2055.
[Shukla 2009] Shukla, V.K.; Tandon, A.; Ratha, B.K.; Sharma, D.; Singh, T.B.; Basu, S. Arginase activity in carcinoma of the gallbladder: a pilot study (2009), Eur. J. Cancer Prev., 18, 199-202.
[Oberlies 2009] Oberlies, J.; Watzl, C.; Giese, T.; Luckner, C.; Kropf, P.; Mueller, I.; Ho, A.D.; Munder, M. Regulation of NK cell function by human granulocyte arginase (2009), J. Immunol., 182, 5259-5267.
[Chrzanowska 2009] Chrzanowska, A.; Gajewska, B.; Baranczyk-Kuzma, A. Arginase isoenzymes in human cirrhotic liver (2009), Acta Biochim. Pol., 56, 465-469.
[Di Costanzo 2010] Di Costanzo, L.; Ilies, M.; Thorn, K.J.; Christianson, D.W. Inhibition of human arginase I by substrate and product analogues (2010), Arch. Biochem. Biophys., 496, 101-108.
[Gannon 2010] Gannon, P.O.; Godin-Ethier, J.; Hassler, M.; Delvoye, N.; Aversa, M.; Poisson, A.O.; Peant, B.; Alam Fahmy, M.; Saad, F.; Lapointe, R.; Mes-Masson, A.M. Androgen-regulated expression of arginase 1, arginase 2 and interleukin-8 in human prostate cancer (2010), PLoS ONE, 5, e12107.
[Stone 2010] Stone, E.M.; Chantranupong, L.; Georgiou, G. The second-shell metal ligands of human arginase affect coordination of the nucleophile and substrate (2010), Biochemistry, 49, 10582-10588.
[Zakalskiy 2012] Zakalskiy, A.E.; Zakalska, O.M.; Rzhepetskyy, Y.A.; Potocka, N.; Stasyk, O.V.; Horak, D.; Gonchar, M.V. Overexpression of (His)6-tagged human arginase I in Saccharomyces cerevisiae and enzyme purification using metal affinity chromatography (2012), Protein Expr. Purif., 81, 63-68.
[Glazer 2011] Glazer, E.S.; Stone, E.M.; Zhu, C.; Massey, K.L.; Hamir, A.N.; Curley, S.A. Bioengineered human arginase I with enhanced activity and stability controls hepatocellular and pancreatic carcinoma xenografts (2011), Transl. Oncol., 4, 138-146.
[Golebiowski 2013] Golebiowski, A.; Paul Beckett, R.; Van Zandt, M.; Ji, M.K.; Whitehouse, D.; Ryder, T.R.; Jagdmann, E.; Andreoli, M.; Mazur, A.; Padmanilayam, M.; Cousido-Siah, A.; Mitschler, A.; Ruiz, F.X.; Podjarny, A.; Schroeter, H. 2-Substituted-2-amino-6-boronohexanoic acids as arginase inhibitors (2013), Bioorg. Med. Chem. Lett., 23, 2027-2030.
[Moon 2014] Moon, J.; Do, H.J.; Cho, Y.; Shin, M.J. Arginase inhibition ameliorates hepatic metabolic abnormalities in obese mice (2014), PLoS ONE, 9, e103048.
[Tommasi 2018] Tommasi, S.; Elliot, D.J.; Da Boit, M.; Gray, S.R.; Lewis, B.C.; Mangoni, A.A. Homoarginine and inhibition of human arginase activity kinetic characterization and biological relevance (2018), Sci. Rep., 8, 3697 .